Dexamethasone (part 5 of 23)
Mus musculus, Comparative Toxicogenomics Database, MeSH D003907

- Tetrachlorodibenzodioxin inhibits the reaction [[Dexamethasone co-treated with Rosiglitazone co-treated with 1-Methyl-3-isobutylxanthine co-treated with INS1 protein] results in decreased expression of CP mRNA] (PMID 16054899)
- [1-Methyl-3-isobutylxanthine co-treated with Dexamethasone co-treated with INS1 protein] results in increased expression of CPT2 mRNA (PMID 23428407)
- 14-deoxy-11,12-didehydroandrographolide inhibits the reaction [[1-Methyl-3-isobutylxanthine co-treated with Dexamethasone co-treated with INS1 protein] results in increased phosphorylation of CREB1 protein] (PMID 30248417)
- [1-Methyl-3-isobutylxanthine co-treated with Dexamethasone co-treated with INS1 protein] results in increased phosphorylation of CREB1 protein (PMID 30248417)
- [Dexamethasone co-treated with Rosiglitazone co-treated with 1-Methyl-3-isobutylxanthine co-treated with INS1 protein] results in decreased expression of CRKL mRNA (PMID 16054899)
- Dexamethasone inhibits the reaction [[Lipopolysaccharides co-treated with IL10 protein] results in increased expression of CRP protein] (PMID 37177863)
- Dexamethasone inhibits the reaction [Lipopolysaccharides results in increased expression of CRP protein] (PMID 37177863)
- [Dexamethasone co-treated with Rosiglitazone co-treated with 1-Methyl-3-isobutylxanthine co-treated with INS1 protein] results in decreased expression of CSF1 mRNA (PMID 16054899)
- Dexamethasone inhibits the reaction [Lipopolysaccharides results in increased expression of CSF2 mRNA] (PMID 16880258)
- Dexamethasone inhibits the reaction [Lipopolysaccharides results in increased expression of CSF2 protein] (PMID 27568862)
- [1-Methyl-3-isobutylxanthine co-treated with Dexamethasone co-treated with INS1 protein] results in increased expression of CSL mRNA (PMID 23428407)
- beta-Naphthoflavone inhibits the reaction [[PRL protein co-treated with Dexamethasone] results in increased expression of CSN2 mRNA] (PMID 29521512)
- [PRL protein co-treated with Dexamethasone] results in increased expression of CSN2 mRNA (PMID 29521512)
- Ibuprofen promotes the reaction [Dexamethasone results in decreased activity of CTH protein] (PMID 29222744)
- Ibuprofen promotes the reaction [Dexamethasone results in decreased expression of CTH mRNA] (PMID 29222744)
- NR3C1 protein affects the reaction [Dexamethasone results in decreased expression of CTH mRNA] (PMID 29222744)
- NR3C1 protein affects the reaction [Ibuprofen promotes the reaction [Dexamethasone results in decreased expression of CTH mRNA]] (PMID 29222744)
- [1-Methyl-3-isobutylxanthine co-treated with Dexamethasone co-treated with INS1 protein] results in decreased expression of CTNNB1 protein (PMID 31470850)
- boric acid inhibits the reaction [[Dexamethasone co-treated with 1-Methyl-3-isobutylxanthine co-treated with INS protein] results in decreased expression of CTNNB1 protein] (PMID 28285642)
- CTNNB1 protein promotes the reaction [boric acid inhibits the reaction [[Dexamethasone co-treated with 1-Methyl-3-isobutylxanthine co-treated with INS protein] results in increased expression of FABP4 protein]] (PMID 28285642)
- CTNNB1 protein promotes the reaction [boric acid inhibits the reaction [[Dexamethasone co-treated with 1-Methyl-3-isobutylxanthine co-treated with INS protein] results in increased expression of PPARG protein]] (PMID 28285642)
- CTNNB1 protein promotes the reaction [sodium pentaborate inhibits the reaction [[Dexamethasone co-treated with 1-Methyl-3-isobutylxanthine co-treated with INS protein] results in increased expression of FABP4 protein]] (PMID 28285642)
- CTNNB1 protein promotes the reaction [sodium pentaborate inhibits the reaction [[Dexamethasone co-treated with 1-Methyl-3-isobutylxanthine co-treated with INS protein] results in increased expression of PPARG protein]] (PMID 28285642)
- [Dexamethasone co-treated with 1-Methyl-3-isobutylxanthine co-treated with INS protein] results in decreased expression of CTNNB1 protein (PMID 28285642)
- [Dexamethasone co-treated with Ascorbic Acid co-treated with beta-glycerophosphoric acid] affects the expression of CTNNB1 mRNA (PMID 28921615)
- [Dexamethasone co-treated with Ascorbic Acid co-treated with beta-glycerophosphoric acid] affects the phosphorylation of CTNNB1 protein (PMID 28921615)
- Diethylhexyl Phthalate affects the reaction [[Dexamethasone co-treated with Ascorbic Acid co-treated with beta-glycerophosphoric acid] affects the expression of CTNNB1 mRNA] (PMID 28921615)
- Diethylhexyl Phthalate affects the reaction [[Dexamethasone co-treated with Ascorbic Acid co-treated with beta-glycerophosphoric acid] affects the phosphorylation of CTNNB1 protein] (PMID 28921615)
- IWR-1 compound inhibits the reaction [Raloxifene Hydrochloride inhibits the reaction [[1-Methyl-3-isobutylxanthine co-treated with Dexamethasone co-treated with INS1 protein] results in decreased expression of CTNNB1 protein]] (PMID 31470850)
- Lithium Chloride affects the reaction [Diethylhexyl Phthalate affects the reaction [[Dexamethasone co-treated with Ascorbic Acid co-treated with beta-glycerophosphoric acid] affects the phosphorylation of CTNNB1 protein]] (PMID 28921615)
- Lithium Chloride affects the reaction [mono-(2-ethylhexyl)phthalate affects the reaction [[Dexamethasone co-treated with Ascorbic Acid co-treated with beta-glycerophosphoric acid] affects the phosphorylation of CTNNB1 protein]] (PMID 28921615)
- mono-(2-ethylhexyl)phthalate affects the reaction [[Dexamethasone co-treated with Ascorbic Acid co-treated with beta-glycerophosphoric acid] affects the expression of CTNNB1 mRNA] (PMID 28921615)
- mono-(2-ethylhexyl)phthalate affects the reaction [[Dexamethasone co-treated with Ascorbic Acid co-treated with beta-glycerophosphoric acid] affects the phosphorylation of CTNNB1 protein] (PMID 28921615)
- protosappanin B inhibits the reaction [Dexamethasone results in decreased expression of CTNNB1 protein] (PMID 39986363)
- Raloxifene Hydrochloride inhibits the reaction [[1-Methyl-3-isobutylxanthine co-treated with Dexamethasone co-treated with INS1 protein] results in decreased expression of CTNNB1 protein] (PMID 31470850)
- sodium pentaborate inhibits the reaction [[Dexamethasone co-treated with 1-Methyl-3-isobutylxanthine co-treated with INS protein] results in decreased expression of CTNNB1 protein] (PMID 28285642)
- T 0070907 affects the reaction [Diethylhexyl Phthalate affects the reaction [[Dexamethasone co-treated with Ascorbic Acid co-treated with beta-glycerophosphoric acid] affects the phosphorylation of CTNNB1 protein]] (PMID 28921615)
- T 0070907 affects the reaction [mono-(2-ethylhexyl)phthalate affects the reaction [[Dexamethasone co-treated with Ascorbic Acid co-treated with beta-glycerophosphoric acid] affects the phosphorylation of CTNNB1 protein]] (PMID 28921615)
- [Dexamethasone co-treated with TNFSF11 protein] results in increased expression of CTSK protein (PMID 39393751)
- Calcitriol inhibits the reaction [Dexamethasone results in increased expression of CTSL mRNA] (PMID 29962435)
- [Dexamethasone co-treated with Rosiglitazone co-treated with 1-Methyl-3-isobutylxanthine co-treated with INS1 protein] results in increased expression of CX3CL1 mRNA (PMID 16054899)
- Tetrachlorodibenzodioxin promotes the reaction [[Dexamethasone co-treated with Rosiglitazone co-treated with 1-Methyl-3-isobutylxanthine co-treated with INS1 protein] results in increased expression of CX3CL1 mRNA] (PMID 16054899)
- TNF protein promotes the reaction [[Zinc co-treated with Nickel co-treated with Cobalt co-treated with 1-Methyl-3-isobutylxanthine co-treated with Dexamethasone co-treated with INS1 protein] results in decreased expression of CX3CL1 mRNA] (PMID 23503329)
- [Zinc co-treated with Nickel co-treated with Cobalt co-treated with 1-Methyl-3-isobutylxanthine co-treated with Dexamethasone co-treated with INS1 protein] results in decreased expression of CX3CL1 mRNA (PMID 23503329)
- [Dexamethasone co-treated with Rosiglitazone co-treated with 1-Methyl-3-isobutylxanthine co-treated with INS1 protein] results in decreased expression of CXCL1 mRNA (PMID 16054899)
- Dexamethasone inhibits the reaction [lipopolysaccharide, E coli O55-B5 results in increased expression of CXCL1 protein] (PMID 30849337)
- Dexamethasone inhibits the reaction [Lipopolysaccharides results in increased expression of CXCL1 mRNA] (PMID 16880258)
- Dexamethasone inhibits the reaction [Lipopolysaccharides results in increased expression of CXCL1 protein] (PMID 16880258, 27568862)
- Dexamethasone inhibits the reaction [[Ovalbumin co-treated with aluminum sulfate] results in increased secretion of CXCL1 protein] (PMID 27660012)
- Dexamethasone inhibits the reaction [Silicon Dioxide results in increased expression of CXCL1 mRNA] (PMID 21414392)
- DUSP1 gene mutant form inhibits the reaction [Dexamethasone inhibits the reaction [Lipopolysaccharides results in increased expression of CXCL1 mRNA]] (PMID 16880258)
- DUSP1 gene mutant form promotes the reaction [Dexamethasone inhibits the reaction [Lipopolysaccharides results in increased expression of CXCL1 protein]] (PMID 16880258)
- [Tetrachlorodibenzodioxin co-treated with EGF protein] inhibits the reaction [[Dexamethasone co-treated with Rosiglitazone co-treated with 1-Methyl-3-isobutylxanthine co-treated with INS1 protein] results in decreased expression of CXCL1 mRNA] (PMID 16054899)
- Tetrachlorodibenzodioxin inhibits the reaction [[Dexamethasone co-treated with Rosiglitazone co-treated with 1-Methyl-3-isobutylxanthine co-treated with INS1 protein] results in decreased expression of CXCL1 mRNA] (PMID 16054899)
- TNF protein inhibits the reaction [[Zinc co-treated with Nickel co-treated with Cobalt co-treated with 1-Methyl-3-isobutylxanthine co-treated with Dexamethasone co-treated with INS1 protein] results in increased expression of CXCL1 mRNA] (PMID 23503329)
- [Zinc co-treated with Nickel co-treated with Cobalt co-treated with 1-Methyl-3-isobutylxanthine co-treated with Dexamethasone co-treated with INS1 protein] results in increased expression of CXCL1 mRNA (PMID 23503329)
- Dexamethasone inhibits the reaction [Lipopolysaccharides results in increased expression of CXCL10 protein] (PMID 27568862)
- TNF protein inhibits the reaction [[Zinc co-treated with Nickel co-treated with Cobalt co-treated with 1-Methyl-3-isobutylxanthine co-treated with Dexamethasone co-treated with INS1 protein] results in increased expression of CXCL10 mRNA] (PMID 23503329)
- [Zinc co-treated with Nickel co-treated with Cobalt co-treated with 1-Methyl-3-isobutylxanthine co-treated with Dexamethasone co-treated with INS1 protein] results in increased expression of CXCL10 mRNA (PMID 23503329)
- [Zinc co-treated with Nickel co-treated with Cobalt co-treated with 1-Methyl-3-isobutylxanthine co-treated with Dexamethasone co-treated with INS1 protein] results in decreased expression of CXCL11 mRNA (PMID 23503329)
- [Dexamethasone co-treated with Rosiglitazone co-treated with 1-Methyl-3-isobutylxanthine co-treated with INS1 protein] results in decreased expression of CXCL12 mRNA (PMID 16054899)
- [Tetrachlorodibenzodioxin co-treated with EGF protein] inhibits the reaction [[Dexamethasone co-treated with Rosiglitazone co-treated with 1-Methyl-3-isobutylxanthine co-treated with INS1 protein] results in decreased expression of CXCL12 mRNA] (PMID 16054899)
- Tetrachlorodibenzodioxin inhibits the reaction [[Dexamethasone co-treated with Rosiglitazone co-treated with 1-Methyl-3-isobutylxanthine co-treated with INS1 protein] results in decreased expression of CXCL12 mRNA] (PMID 16054899)
- TNF protein inhibits the reaction [[Zinc co-treated with Nickel co-treated with Cobalt co-treated with 1-Methyl-3-isobutylxanthine co-treated with Dexamethasone co-treated with INS1 protein] results in increased expression of CXCL12 mRNA] (PMID 23503329)
- [Zinc co-treated with Nickel co-treated with Cobalt co-treated with 1-Methyl-3-isobutylxanthine co-treated with Dexamethasone co-treated with INS1 protein] results in increased expression of CXCL12 mRNA (PMID 23503329)
- Dexamethasone inhibits the reaction [Lipopolysaccharides results in increased expression of CXCL15 protein] (PMID 37177863)
- Dexamethasone inhibits the reaction [TNF protein results in increased expression of CXCL15 mRNA] (PMID 12504806)
- Mifepristone inhibits the reaction [Dexamethasone results in decreased expression of CXCL15 protein] (PMID 12504806)
- TNF protein promotes the reaction [[Zinc co-treated with Nickel co-treated with Cobalt co-treated with 1-Methyl-3-isobutylxanthine co-treated with Dexamethasone co-treated with INS1 protein] results in decreased expression of CXCL16 mRNA] (PMID 23503329)
- [Zinc co-treated with Nickel co-treated with Cobalt co-treated with 1-Methyl-3-isobutylxanthine co-treated with Dexamethasone co-treated with INS1 protein] results in decreased expression of CXCL16 mRNA (PMID 23503329)
- Amiodarone inhibits the reaction [Dexamethasone results in increased expression of CXCL2 mRNA] (PMID 25900201)
- [Cyclophosphamide co-treated with Dexamethasone] inhibits the reaction [Paraquat results in increased expression of CXCL2 mRNA] (PMID 36031164)
- Dexamethasone inhibits the reaction [[cadmium sulfate results in increased abundance of Cadmium] which results in increased expression of CXCL2 mRNA] (PMID 36090678)
- Dexamethasone inhibits the reaction [lipopolysaccharide, E coli O55-B5 results in increased expression of CXCL2 protein] (PMID 30849337)
- Dexamethasone inhibits the reaction [Lipopolysaccharides results in increased secretion of CXCL2 protein] (PMID 22154906)
- Dexamethasone inhibits the reaction [Ozone results in increased expression of CXCL2 protein] (PMID 14754758)
- TNF protein promotes the reaction [[Zinc co-treated with Nickel co-treated with Cobalt co-treated with 1-Methyl-3-isobutylxanthine co-treated with Dexamethasone co-treated with INS1 protein] results in decreased expression of CXCL2 mRNA] (PMID 23503329)
- [Zinc co-treated with Nickel co-treated with Cobalt co-treated with 1-Methyl-3-isobutylxanthine co-treated with Dexamethasone co-treated with INS1 protein] results in decreased expression of CXCL2 mRNA (PMID 23503329)
- [Dexamethasone co-treated with Rosiglitazone co-treated with 1-Methyl-3-isobutylxanthine co-treated with INS1 protein] results in decreased expression of CXCL5 mRNA (PMID 16054899)
- [Tetrachlorodibenzodioxin co-treated with EGF protein] inhibits the reaction [[Dexamethasone co-treated with Rosiglitazone co-treated with 1-Methyl-3-isobutylxanthine co-treated with INS1 protein] results in decreased expression of CXCL5 mRNA] (PMID 16054899)
- Tetrachlorodibenzodioxin inhibits the reaction [[Dexamethasone co-treated with Rosiglitazone co-treated with 1-Methyl-3-isobutylxanthine co-treated with INS1 protein] results in decreased expression of CXCL5 mRNA] (PMID 16054899)
- TNF protein promotes the reaction [[Zinc co-treated with Nickel co-treated with Cobalt co-treated with 1-Methyl-3-isobutylxanthine co-treated with Dexamethasone co-treated with INS1 protein] results in decreased expression of CXCL5 mRNA] (PMID 23503329)
- [Zinc co-treated with Nickel co-treated with Cobalt co-treated with 1-Methyl-3-isobutylxanthine co-treated with Dexamethasone co-treated with INS1 protein] results in decreased expression of CXCL5 mRNA (PMID 23503329)
- Dexamethasone inhibits the reaction [Lipopolysaccharides results in increased expression of CXCL9 protein] (PMID 27568862)
- TNF protein promotes the reaction [[Zinc co-treated with Nickel co-treated with Cobalt co-treated with 1-Methyl-3-isobutylxanthine co-treated with Dexamethasone co-treated with INS1 protein] results in decreased expression of CXCL9 mRNA] (PMID 23503329)
- [Zinc co-treated with Nickel co-treated with Cobalt co-treated with 1-Methyl-3-isobutylxanthine co-treated with Dexamethasone co-treated with INS1 protein] results in decreased expression of CXCL9 mRNA (PMID 23503329)
- Dexamethasone inhibits the reaction [Lipopolysaccharides results in increased expression of CYBB mRNA] (PMID 27568862)
- [1-Methyl-3-isobutylxanthine co-treated with Dexamethasone co-treated with INS protein] results in increased expression of CYCS mRNA (PMID 24848799)
- Berberine inhibits the reaction [Dexamethasone results in increased expression of CYP17A1 mRNA] (PMID 20462044)
- beta-Naphthoflavone promotes the reaction [[PRL protein co-treated with Dexamethasone] results in increased expression of CYP1A1 mRNA] (PMID 29521512)
- Dexamethasone promotes the reaction [Tetrachlorodibenzodioxin results in increased activity of CYP1A1 protein] (PMID 17690134)
- Mifepristone inhibits the reaction [Dexamethasone promotes the reaction [Tetrachlorodibenzodioxin results in increased activity of CYP1A1 protein]] (PMID 17690134)
- [PRL protein co-treated with Dexamethasone] results in increased expression of CYP1A1 mRNA (PMID 29521512)
- [Dexamethasone co-treated with 1-Methyl-3-isobutylxanthine] results in increased expression of CYP1B1 mRNA (PMID 15967407)
- [Dexamethasone co-treated with 1-Methyl-3-isobutylxanthine] results in increased expression of CYP1B1 protein (PMID 15967407)
- Berberine inhibits the reaction [Dexamethasone results in increased expression of CYP3A11 mRNA] (PMID 22342832)
- Lipopolysaccharides inhibits the reaction [Dexamethasone results in increased expression of CYP3A11 mRNA] (PMID 15617534)
- Melatonin inhibits the reaction [Lipopolysaccharides inhibits the reaction [Dexamethasone results in increased expression of CYP3A11 mRNA]] (PMID 15617534)
- NR1I2 affects the reaction [Dexamethasone results in increased activity of CYP3A4 protein] (PMID 20361990)
- [1-Methyl-3-isobutylxanthine co-treated with Dexamethasone co-treated with INS1 protein] results in increased expression of DBI mRNA (PMID 23428407)
- [Dexamethasone co-treated with Rosiglitazone co-treated with 1-Methyl-3-isobutylxanthine co-treated with INS1 protein] results in decreased expression of DCN mRNA (PMID 16054899)
- DDIT3 protein results in increased susceptibility to Dexamethasone (PMID 24691439)
- Valproic Acid inhibits the reaction [Dexamethasone results in increased expression of DENND2B mRNA] (PMID 23946490)
- [1-Methyl-3-isobutylxanthine co-treated with Dexamethasone co-treated with INS1 protein] results in increased expression of DGAT1 mRNA (PMID 23428407)
- [Dexamethasone co-treated with Rosiglitazone co-treated with 1-Methyl-3-isobutylxanthine co-treated with INS1 protein] results in increased expression of DGAT1 mRNA (PMID 16054899)
- [Tetrachlorodibenzodioxin co-treated with EGF protein] inhibits the reaction [[Dexamethasone co-treated with Rosiglitazone co-treated with 1-Methyl-3-isobutylxanthine co-treated with INS1 protein] results in increased expression of DGAT1 mRNA] (PMID 16054899)
- Tetrachlorodibenzodioxin inhibits the reaction [[Dexamethasone co-treated with Rosiglitazone co-treated with 1-Methyl-3-isobutylxanthine co-treated with INS1 protein] results in increased expression of DGAT1 mRNA] (PMID 16054899)
- [1-Methyl-3-isobutylxanthine co-treated with Dexamethasone co-treated with INS1 protein] results in increased expression of DGAT2 mRNA (PMID 23428407)
- Dexamethasone inhibits the reaction [Ovalbumin results in increased expression of DIO1 mRNA] (PMID 37004399)
- [licarin A affects the susceptibility to [INS protein co-treated with 1-Methyl-3-isobutylxanthine co-treated with Dexamethasone]] which results in increased expression of DIO2 mRNA (PMID 29288687)
- [Rosiglitazone affects the susceptibility to [INS protein co-treated with 1-Methyl-3-isobutylxanthine co-treated with Dexamethasone]] which results in increased expression of DIO2 mRNA (PMID 29288687)
- [Rosiglitazone co-treated with 1-Methyl-3-isobutylxanthine co-treated with Dexamethasone co-treated with INS1 protein] results in increased expression of DIO2 mRNA (PMID 32417366)
- [1-Methyl-3-isobutylxanthine co-treated with Dexamethasone co-treated with INS1 protein] results in decreased expression of DLK1 mRNA (PMID 25559859)
- Silybin inhibits the reaction [[1-Methyl-3-isobutylxanthine co-treated with Dexamethasone co-treated with INS1 protein] results in decreased expression of DLK1 mRNA] (PMID 25559859)
- [Dexamethasone co-treated with Rosiglitazone co-treated with 1-Methyl-3-isobutylxanthine co-treated with INS1 protein] results in increased expression of DNAJB9 mRNA (PMID 16054899)
- [Tetrachlorodibenzodioxin co-treated with EGF protein] inhibits the reaction [[Dexamethasone co-treated with Rosiglitazone co-treated with 1-Methyl-3-isobutylxanthine co-treated with INS1 protein] results in increased expression of DNAJB9 mRNA] (PMID 16054899)
- Tetrachlorodibenzodioxin inhibits the reaction [[Dexamethasone co-treated with Rosiglitazone co-treated with 1-Methyl-3-isobutylxanthine co-treated with INS1 protein] results in increased expression of DNAJB9 mRNA] (PMID 16054899)
- [licarin A affects the susceptibility to [INS protein co-treated with 1-Methyl-3-isobutylxanthine co-treated with Dexamethasone]] which results in decreased expression of DNM1L mRNA (PMID 29288687)
- [Rosiglitazone affects the susceptibility to [INS protein co-treated with 1-Methyl-3-isobutylxanthine co-treated with Dexamethasone]] which results in decreased expression of DNM1L mRNA (PMID 29288687)
- [Dexamethasone co-treated with INS1 protein co-treated with 1-Methyl-3-isobutylxanthine co-treated with perfluorooctanoic acid] results in increased expression of DNMT1 mRNA (PMID 29094436)
- [Dexamethasone co-treated with INS1 protein co-treated with 1-Methyl-3-isobutylxanthine co-treated with perfluorooctanoic acid] results in increased expression of DNMT3A mRNA (PMID 29094436)
- [Dexamethasone co-treated with INS1 protein co-treated with 1-Methyl-3-isobutylxanthine co-treated with perfluorooctanoic acid] results in increased expression of DNMT3B mRNA (PMID 29094436)
- [Ascorbic Acid co-treated with beta-glycerophosphoric acid co-treated with Dexamethasone] results in decreased expression of DPPA2 mRNA (PMID 28189605)
- Dexamethasone inhibits the reaction [Lipopolysaccharides results in increased expression of DUSP1 mRNA] (PMID 16880258)
- Dexamethasone inhibits the reaction [Lipopolysaccharides results in increased expression of DUSP1 protein] (PMID 16880258)
- Dexamethasone inhibits the reaction [Ovalbumin results in decreased expression of DUSP1 protein] (PMID 24188200)
- Dexamethasone promotes the reaction [Ovalbumin results in increased expression of DUSP1 mRNA] (PMID 25287866)
- Dexamethasone promotes the reaction [Ovalbumin results in increased expression of DUSP1 protein modified form] (PMID 25287866)
- DUSP1 gene mutant form inhibits the reaction [Dexamethasone inhibits the reaction [Lipopolysaccharides results in increased expression of IFNG mRNA]] (PMID 16880258)
- DUSP1 gene mutant form inhibits the reaction [Dexamethasone inhibits the reaction [Lipopolysaccharides results in increased expression of IL1A mRNA]] (PMID 16880258)
- DUSP1 gene mutant form inhibits the reaction [Dexamethasone inhibits the reaction [Lipopolysaccharides results in increased expression of IL1B mRNA]] (PMID 16880258)
- DUSP1 gene mutant form inhibits the reaction [Dexamethasone inhibits the reaction [Lipopolysaccharides results in increased expression of IL1B protein]] (PMID 16880258)
- DUSP1 gene mutant form inhibits the reaction [Dexamethasone inhibits the reaction [Lipopolysaccharides results in increased expression of IL1RN mRNA]] (PMID 16880258)
- DUSP1 gene mutant form inhibits the reaction [Dexamethasone inhibits the reaction [Lipopolysaccharides results in increased expression of IL6 mRNA]] (PMID 16880258)
- DUSP1 gene mutant form inhibits the reaction [Dexamethasone inhibits the reaction [Lipopolysaccharides results in increased expression of PTGS1 protein]] (PMID 16880258)
- DUSP1 gene mutant form inhibits the reaction [Dexamethasone inhibits the reaction [Lipopolysaccharides results in increased expression of PTGS2 mRNA]] (PMID 16880258)
- DUSP1 gene mutant form inhibits the reaction [Dexamethasone inhibits the reaction [Lipopolysaccharides results in increased expression of TNF protein]] (PMID 16880258)
- DUSP1 protein promotes the reaction [Dexamethasone inhibits the reaction [Lipopolysaccharides results in increased phosphorylation of and results in increased activity of MAPK14 protein]] (PMID 16880258)
- DUSP1 protein promotes the reaction [Dexamethasone inhibits the reaction [Lipopolysaccharides results in increased phosphorylation of and results in increased activity of MAPK8 protein]] (PMID 16880258)
- Dexamethasone affects the reaction [[DUSP8 protein affects the susceptibility to Dietary Fats] which affects the abundance of Corticosterone] (PMID 32780722)
- boric acid inhibits the reaction [[Dexamethasone co-treated with 1-Methyl-3-isobutylxanthine co-treated with INS protein] results in decreased expression of DVL2 mRNA] (PMID 28285642)
- [Dexamethasone co-treated with 1-Methyl-3-isobutylxanthine co-treated with INS protein] results in decreased expression of DVL2 mRNA (PMID 28285642)
- sodium pentaborate inhibits the reaction [[Dexamethasone co-treated with 1-Methyl-3-isobutylxanthine co-treated with INS protein] results in decreased expression of DVL2 mRNA] (PMID 28285642)
- [Dexamethasone co-treated with Rosiglitazone co-treated with 1-Methyl-3-isobutylxanthine co-treated with INS1 protein] results in decreased expression of EDN1 mRNA (PMID 16054899)
- Dexamethasone inhibits the reaction [nitrofen results in decreased expression of EDN1 mRNA] (PMID 12407540)
- Dexamethasone inhibits the reaction [nitrofen results in decreased expression of EDN1 protein] (PMID 12407540)
- AG 1879 inhibits the reaction [EGF protein promotes the reaction [Tetrachlorodibenzodioxin inhibits the reaction [[Dexamethasone co-treated with 1-Methyl-3-isobutylxanthine] results in increased expression of PPARG protein]]] (PMID 16971554)
- EGF protein inhibits the reaction [[Dexamethasone co-treated with 1-Methyl-3-isobutylxanthine] results in increased expression of PPARG protein] (PMID 16971554)
- EGF protein inhibits the reaction [[Dexamethasone co-treated with Rosiglitazone co-treated with 1-Methyl-3-isobutylxanthine co-treated with INS1 protein] results in decreased expression of FAS mRNA] (PMID 16054899)
- EGF protein inhibits the reaction [[Dexamethasone co-treated with Rosiglitazone co-treated with 1-Methyl-3-isobutylxanthine co-treated with INS1 protein] results in decreased expression of FGF7 mRNA] (PMID 16054899)
- EGF protein inhibits the reaction [[Dexamethasone co-treated with Rosiglitazone co-treated with 1-Methyl-3-isobutylxanthine co-treated with INS1 protein] results in decreased expression of FZD2 mRNA] (PMID 16054899)
- EGF protein inhibits the reaction [[Dexamethasone co-treated with Rosiglitazone co-treated with 1-Methyl-3-isobutylxanthine co-treated with INS1 protein] results in decreased expression of IIGP1 mRNA] (PMID 16054899)
- EGF protein inhibits the reaction [[Dexamethasone co-treated with Rosiglitazone co-treated with 1-Methyl-3-isobutylxanthine co-treated with INS1 protein] results in decreased expression of KLF5 mRNA] (PMID 16054899)
- EGF protein inhibits the reaction [[Dexamethasone co-treated with Rosiglitazone co-treated with 1-Methyl-3-isobutylxanthine co-treated with INS1 protein] results in decreased expression of MARCKS mRNA] (PMID 16054899)
- EGF protein inhibits the reaction [[Dexamethasone co-treated with Rosiglitazone co-treated with 1-Methyl-3-isobutylxanthine co-treated with INS1 protein] results in decreased expression of PDGFRB mRNA] (PMID 16054899)
- EGF protein inhibits the reaction [[Dexamethasone co-treated with Rosiglitazone co-treated with 1-Methyl-3-isobutylxanthine co-treated with INS1 protein] results in decreased expression of PLTP mRNA] (PMID 16054899)
- EGF protein inhibits the reaction [[Dexamethasone co-treated with Rosiglitazone co-treated with 1-Methyl-3-isobutylxanthine co-treated with INS1 protein] results in decreased expression of TNFRSF11B mRNA] (PMID 16054899)
- EGF protein inhibits the reaction [[Dexamethasone co-treated with Rosiglitazone co-treated with 1-Methyl-3-isobutylxanthine co-treated with INS1 protein] results in increased expression of GPAM mRNA] (PMID 16054899)
- EGF protein inhibits the reaction [[Dexamethasone co-treated with Rosiglitazone co-treated with 1-Methyl-3-isobutylxanthine co-treated with INS1 protein] results in increased expression of HK2 mRNA] (PMID 16054899)
- EGF protein inhibits the reaction [[Dexamethasone co-treated with Rosiglitazone co-treated with 1-Methyl-3-isobutylxanthine co-treated with INS1 protein] results in increased expression of IRS2 mRNA] (PMID 16054899)
- EGF protein inhibits the reaction [[Dexamethasone co-treated with Rosiglitazone co-treated with 1-Methyl-3-isobutylxanthine co-treated with INS1 protein] results in increased expression of MGST1 mRNA] (PMID 16054899)
- EGF protein inhibits the reaction [[Dexamethasone co-treated with Rosiglitazone co-treated with 1-Methyl-3-isobutylxanthine co-treated with INS1 protein] results in increased expression of ORM1 mRNA] (PMID 16054899)
- EGF protein inhibits the reaction [[Dexamethasone co-treated with Rosiglitazone co-treated with 1-Methyl-3-isobutylxanthine co-treated with INS1 protein] results in increased expression of ORM2 mRNA] (PMID 16054899)
